prostaglandin B1 (Homo sapiens): relations recorded in Recon X
These relations were computed from reaction records, so a cited paper may support only one of the underlying steps.

prostaglandin B1 is produced from prostaglandin C1(1-) [PMID 234423].
prostaglandin B1 is used to produce prostaglandin C1(1-) [PMID 234423].